Organisms with evidence: Saccharomyces cerevisiae, Escherichia coli str. K-12 substr. MG1655, Arabidopsis thaliana, Homo sapiens, Bacillus subtilis subsp. subtilis str. 168, Geobacillus stearothermophilus, Yersinia sp. EA015, Pseudomonas putida F1, Clostridium acetobutylicum ATCC 824, Salmonella enterica subsp. enterica serovar Typhimurium str. LT2, Chlamydomonas reinhardtii, Pseudomonas sp. CF600, Bilophila wadsworthia
Source: MetaCyc

Reactions in order:
1. H+ + H2O + 2'-deoxycytidine => 2'-deoxyuridine + ammonium (EC 3.5.4.5)
   enzyme: 2'-deoxycytidine deaminase [Saccharomyces cerevisiae], encoded by CDD1 (YLR245C)
   enzyme: deoxycytidine deaminase [Escherichia coli], encoded by cdd (b2143); cofactors: Zn2+; inhibited by 5-(chloromercuri)cytidine; located in cytosol
   enzyme: deoxycytidine deaminase [Arabidopsis thaliana], encoded by CDA1 (At2g19570); cofactors: Zn2+; inhibited by uridine (competitive), ammonium (competitive), o-phenanthroline
   enzyme: 2'-deoxycytidine deaminase [Homo sapiens], encoded by CDA (P32320)
   enzyme: 2'-deoxycytidine deaminase [Bacillus subtilis], encoded by cdd (BSU25300); cofactors: Zn2+
2. 2'-deoxyuridine + phosphate <=> 2-deoxy-α-D-ribose 1-phosphate + uracil (EC 2.4.2.3, 2.4.2.2)
   enzyme: 2'-deoxyuridine phosphorylase [Homo sapiens], encoded by TYMP (P19971); located in extracellular space
   enzyme: 2'-deoxyuridine phosphorylase [Geobacillus stearothermophilus], encoded by pdp (P77836)
   enzyme: deoxyuridine phosphorylase [Homo sapiens], encoded by UPP1 (Q16831)
   enzyme: uracil phosphorylase [Escherichia coli], encoded by deoA (b4382); located in cytosol
3. 2-deoxy-α-D-ribose 1-phosphate <=> 2-deoxy-D-ribose 5-phosphate (EC 5.4.2.7)
   enzyme: phosphodeoxyribomutase [Homo sapiens], encoded by PGM2 (MSTP006)
   enzyme: deoxyribose 1,5-phosphomutase [Escherichia coli], encoded by deoB (b4383); cofactors: Mn2+; activated by α-D-ribose 1,5-bisphosphate, β-glucose 1,6-bisphosphate; inhibited by phosphate, Fe3+, sulfate, Ca2+, Cd2+, Zn2+, Cu2+, Fe2+; located in cytosol
4. 2-deoxy-D-ribose 5-phosphate <=> D-glyceraldehyde 3-phosphate + acetaldehyde (EC 4.1.2.4)
   enzyme: deoxyribose-phosphate aldolase [Yersinia sp. EA015], encoded by deoC (C0LSK9)
   enzyme: deoxyribose-phosphate aldolase [Escherichia coli], encoded by deoC (b4381); inhibited by 1-octanol, 1-propanal, chloral hydrate; located in cytosol
5. acetaldehyde + coenzyme A + NAD+ <=> acetyl-CoA + NADH + H+ (EC 1.2.1.10)
   enzyme: acylating aldehyde dehydrogenase [Pseudomonas putida], encoded by todI (Q51949)
   enzyme: acetaldehyde dehydrogenase [Clostridium acetobutylicum], encoded by adhE (CA_P0162)
   enzyme: acetaldehyde dehydrogenase [Escherichia coli], encoded by adhE (b1241); cofactors: Fe2+; activated by a thiol, 3-pyridinecarboxaldehyde adenine dinucleotide, NAD+; inhibited by AMP (competitive), guaiacol, ADP-D-ribose, benzaldehyde (competitive), AMP; located in cytosol
   enzyme: acetaldehyde dehydrogenase (acetylating) [Salmonella enterica], encoded by eutE (STM2463)
   enzyme: acetaldehyde dehydrogenase (acetylating) [Escherichia coli], encoded by mhpF (b0351); inhibited by acetaldehyde (competitive); located in cytosol
   enzyme: acetaldehyde dehydrogenase [Chlamydomonas reinhardtii], encoded by ADH1 (A8JI07); located in chloroplast
   enzyme: acetaldehyde dehydrogenase [Escherichia coli], encoded by eutE (b2455); located in cytosol
   enzyme: acetaldehyde dehydrogenase, gene not recorded
   enzyme: aldehyde dehydrogenase, gene not recorded
   enzyme: acetaldehyde dehydrogenase (acylating) [Pseudomonas sp. CF600], encoded by dmpF (Q52060)
   enzyme: acetaldehyde dehydrogenase (acetylating) [Bilophila wadsworthia], encoded by adhE (HMPREF0179_00640)
   enzyme: acetaldehyde dehydrogenase [Pseudomonas putida], encoded by cmtH
6. 2-deoxy-α-D-ribose 1-phosphate + thymine <=> phosphate + thymidine (EC 2.4.2.2, 2.4.2.4)
   enzyme: thymidine phosphorylase [Escherichia coli], encoded by deoA (b4382); inhibited by deoxyribose 1-phosphate (mixed), α-D-ribose-1-phosphate (competitive), thymine (noncompetitive); located in cytosol
   enzyme: thymidine phosphorylase [Escherichia coli], encoded by ppnP (b0391); located in cytosol
   enzyme: thymidine phosphorylase [Homo sapiens], encoded by TYMP (P19971); located in extracellular space
   enzyme: thymidine phosphorylase [Geobacillus stearothermophilus], encoded by pdp (P77836)
   follows step 2

Genes (19): CDD1, cdd, CDA1, CDA, TYMP, pdp, UPP1, deoA, PGM2, deoB, deoC, todI, adhE, eutE, mhpF, ADH1, dmpF, cmtH, ppnP

The pathway described above is: superpathway of pyrimidine deoxyribonucleosides degradation

Identifier: PWY0-1298
Pathway class: Pyrimidine Nucleotide Degradation
Sub-pathways: 2-deoxy-alpha-D-ribose 1-phosphate degradation; pyrimidine deoxyribonucleosides degradation
Linked pathways: thymine -> thymine degradation; uracil -> uracil degradation I (reductive)
Expected taxonomic range: Bacteria
